Target: CAMP
Organism: Homo sapiens
Identifier: P49913
Protein name: Cathelicidin antimicrobial peptide

Regulation collected from pathway and interaction resources:
1. ADCY5 (Adenylate cyclase type 5) activates CAMP [Cui2007, TCRcuration, Wang; PMID 15539636, 16460834, 23109003, 7935349]
2. ADCY6 (Adenylate cyclase type 6) acts on CAMP [TCRcuration; PMID 15539636, 16460834, 23109003, 7935349]
3. Signalling regulators without a cited paper, each activates CAMP: ADCY1, ADCY2, ASAH1, LMOD1, VIPR2 [Cui2007, Wang]; JUN, NFKB1 [KEGG]
4. Signalling regulators without a cited paper, each activates (majority of sources) or inhibits CAMP: ATP8A2 [Cui2007, Wang]
5. Signalling regulators without a cited paper, each inhibits CAMP: PDE2A, PDE3A, PDE3B, PDE4A, PDE4B, PDE4C, PDE4D [Cui2007, Wang]
6. VDR (Vitamin D3 receptor) induces transcription of CAMP [ExTRI, HOCOMOCO, PAZAR, TRRUST, DoRothEA confidence A; PMID 15985530, 22841393]
7. NR0B1 (Nuclear receptor subfamily 0 group B member 1) represses transcription of CAMP [TRRUST, DoRothEA confidence D; PMID 12213901]
8. WT1 (Wilms tumor protein) represses transcription of CAMP [TRRUST, DoRothEA confidence D; PMID 12213901]
9. Binding partners, no direction known: CTSG [HPRD, InnateDB; PMID 11389039]; ELANE [HPRD, InnateDB; PMID 11389039]; PRTN3 [HPRD, InnateDB; PMID 11389039]

Intercellular roles and location: extracellular, intracellular, secreted, transmembrane
SignaLink pathways: T-cell receptor